MNXR165876: N-acetyllactosaminide beta-1,6-N-acetylglucosaminyltransferase

Reaction: UDP + an N-acetyl-beta-D-glucosaminyl-(1->6)-beta-D-galactosyl-(1->4)-N-acetyl-beta-D-glucosaminyl derivative = UDP-N-acetyl-alpha-D-glucosamine + a beta-D-galactosyl-(1->4)-N-acetyl-beta-D-glucosaminyl derivative
Not balanced or not checked.
EC numbers: 2.4.1.150 (N-acetyllactosaminide beta-1,6-N-acetylglucosaminyltransferase)

The same reaction in each source database:
- Rhea 17413: a beta-D-galactosyl-(1->4)-N-acetyl-beta-D-glucosaminyl derivative + UDP-N-acetyl-alpha-D-glucosamine = an N-acetyl-beta-D-glucosaminyl-(1->6)-beta-D-galactosyl-(1->4)-N-acetyl-beta-D-glucosaminyl derivative + UDP + H(+)
